A drug group

Class
Cardiovascular agent
DG01456  Adrenergic receptor agonist
DG01450  alpha-Adrenergic receptor agonist
DG01449  alpha2-Adrenergic receptor agonist
Musculo-skeletal system agent
DG02029  Muscle relaxant
DG01974  Centrally acting muscle relaxant
Metabolizing enzyme substrate
DG01892  CYP1A2 substrate

This drug group is Tizanidine.
KEGG drug group DG00773

Members
D08611  Tizanidine (INN)
D00776  Tizanidine hydrochloride (JP19/USP)  <JP/US>

Comment
ATC code: M03BX02
